Relations of Homo sapiens BCL2L15 in Comparative Toxicogenomics Database, through Pathway Commons

BCL2L15 is affected by 2-palmitoylglycerol [PMID 37199045]; Glucose [PMID 33962019]; N(alpha)-methyl-L-tryptophan [PMID 31054353]; O-methyleugenol [PMID 32234424]; Zinc deficiency [PMID 18593933]; aristolochic acid A [PMID 33212167]; benzo[a]pyrene [PMID 27901495, 32234424]; cadmium dichloride [PMID 21457566]; desferrioxamine B [PMID 33962019]; melatonin [PMID 33962019]; quercetin [PMID 30152185]; zoledronic acid [PMID 24714768].